MNXR102747: PI4P3K 16 0 16 0

Reaction: 1-Phosphatidyl-1D-myo-inositol 4-phosphate (homo sapiens, C16:0, C16:0) (MNXM146433) + ATP (MNXM3) = Pail34p hs 16 0 16 0 (MNXM148393) + ADP (MNXM40333)
Not balanced or not checked.

The same reaction in each source database:
- BiGG PI4P3K_16_0_16_0 (PI4P3K 16 0 16 0): ADP C10H12N5O10P2 + H+ + Pail34p hs 16 0 16 0[c] = ATP C10H12N5O13P3 + 1-Phosphatidyl-1D-myo-inositol 4-phosphate (homo sapiens, C16:0, C16:0)
